MNXR159022: Beta-ketoacyl CoA thiolase (10:2 3-oxo-(6Z,9Z))

Reaction: 3-oxo-(6Z,9Z)-decadienoyl-CoA (MNXM1091863) + CoA (MNXM727276) = (4Z,7Z)-octadienoyl-CoA (MNXM1093465) + acetyl-CoA (MNXM1104266)
Not balanced or not checked.
Compounds:
- 3-oxo-(6Z,9Z)-decadienoyl-CoA (MNXM1091863; biggM:3odc69coa)
- CoA (MNXM727276; chebi:57287), C21H32N7O16P3S, charge -4, SMILES CC(C)(COP(=O)([O-])OP(=O)([O-])OC[C@H]1O[C@@H](N2C=NC3=C2N=CN=C3N)[C@H](O)[C@@H]1OP(=O)([O-])[O-])[C@@H](O)C(=O)NCCC(=O)NCCS
- (4Z,7Z)-octadienoyl-CoA (MNXM1093465; biggM:oc47coa)
- acetyl-CoA (MNXM1104266; chebi:57288), C23H34N7O17P3S, charge -4, SMILES CC(=O)SCCNC(=O)CCNC(=O)[C@H](O)C(C)(C)COP(=O)([O-])OP(=O)([O-])OC[C@H]1O[C@@H](N2C=NC3=C2N=CN=C3N)[C@H](O)[C@@H]1OP(=O)([O-])[O-]

The same reaction in each source database:
- BiGG KAT102_3OXO6Z9Z_m (Beta-ketoacyl CoA thiolase (10:2 3-oxo-(6Z,9Z))): Acetyl-CoA + (4Z,7Z)-octadienoyl-CoA = Coenzyme A + 3-oxo-(6Z,9Z)-decadienoyl-CoA
